2-amino-1,3-propanediol (cpd25662) in ModelSEED biochemistry

formula C3H10NO2, charge 1, mass 91.0; SMILES [NH3+]C(CO)CO; InChIKey KJJPLEZQSCZCKE-UHFFFAOYSA-O

Synonyms: serinol

MetaCyc CPD-9382

Formed in:
- H2O + serinol phosphate => Phosphate + 2-amino-1,3-propanediol (rxn21622, EC 3.1.3.-)
Consumed in:
- O-Acetyl-L-homoserine + 2-amino-1,3-propanediol <=> Acetate + H+ + (2S)-2-amino-4-[(2R)-2-amino-3-hydroxypropoxy]butanoate (rxn43976, EC 2.5.1.M12)